Cetrimonium (DCF)
KEGG drug D07664

[Properties]
- Formula: C19H42N
- Exact mass: 284.3317
- Mol weight: 284.5435

[Efficacy]
- Antiseptic, Disinfectant

[Classification]
- Anatomical Therapeutic Chemical (ATC) classification > D DERMATOLOGICALS > D08 ANTISEPTICS AND DISINFECTANTS > D08A ANTISEPTICS AND DISINFECTANTS > D08AJ Quaternary ammonium compounds > D08AJ02 Cetrimonium
- Anatomical Therapeutic Chemical (ATC) classification > R RESPIRATORY SYSTEM > R02 THROAT PREPARATIONS > R02A THROAT PREPARATIONS > R02AA Antiseptics > R02AA17 Cetrimonium

[Comment]
- Quaternary ammonium compound
- ATC code: D08AJ02 R02AA17
- Chemical structure group: DG00427

[Cross-references]
- CAS: 6899-10-1
- PubChem: 96024456
- PDB-CCD: 16A[PDBj]
- LigandBox: D07664
- NIKKAJI: J8.861G
